Pathway figure: A Genome-Wide Regulatory Framework Identifies Maize Pericarp Color1 Controlled Genes
Paper: A Genome-Wide Regulatory Framework Identifies Maize Pericarp Color1 Controlled Genes. Kengo Morohashi, et al. Plant Cell. 2012 Jul;24(7):2745-2764. PMC3426112, F1
Possible Homo sapiens genes, matched automatically to the figure's text: C2

Caption: Maize 3-Deoxyflavonoid and Flavone Biosynthetic Pathways.The condensation reaction between p-coumaroyl-CoA and malonyl-CoA, the first committed step in flavonoid formation, is catalyzed by chalcone synthase (CHS), resulting in naringenin chalcone (chalcone). This chalcone is converted to the flavanone naringenin by chalcone isomerase. Naringenin, the branching point of the pathway, is converted to apiforol (flavan-4-ol) by a dihydroflavonol reductase (DFR) to apigenin (flavone) by action of a followed by a dehydration step (see Supplemental Figure 7C online). An could also catalyze this step. Naringenin can also be converted to eriodictyol by a flavanone-3′-hydroxylase (F3′H) and serves as substrate for /dehydration or , forming the flavone luteolin. Dihydroflavonol reductase can also act on eriodictyol to generate the flavan-4-ol luteoforol. Apiforol and luteoforol polymerize to form the red phlobaphene pigments. The proposed steps for conversion of apigenin and luteolin into the C-glycosyl flavones apimaysin and maysin, respectively, involves at least three steps: glycosylation at C-6 by a CGT, followed by a rhamnosylation at C-1 of the Glc moiety possibly mediated by SM2, and finally a dehydration step mediated by SM1 ().[See online article for color version of this figure.]
